Reaction: ADP + Phosphate + 10-Formyltetrahydrofolate <-> ATP + H2O + 5-Formyltetrahydrofolate (SABIO-RK)